bisphenol A
Oryzias javanicus, Comparative Toxicogenomics Database, MeSH C006780

Bisphenol A results in increased expression of mRNA:
- A2M, ACE, ACLY, APOA1A, APOA-IV4, C5, C8B, CCNB2, CHI, CHKA, DCN, EIF2B5, EMC4, FGB, HPX, MTFR1, PACSIN2, PPP2R2D, PSMB8, RS14, SERPIND1, SHBG, TBTBP, TGFBI, TOB1, WAPL (PMID 24534842)

Bisphenol A results in decreased expression of mRNA:
- CAT, CENPV, FADS2, FN1B, GPD1C, HACD2, HSH2D, JPT2, KCNMA1, PPP2R2B, RPL13, RPS18, RXRB, SERPINB1, TARDBP, TERT, VIT-6, YIF1B, ZNF706 (PMID 24534842)

Bisphenol A affects the expression of mRNA:
- APOEA, UPP2 (PMID 24534842)
